artemisinin
Type: natural product

Targets:
-  (pIC50 8.5; plasmodium falciparum 7g8; [3H]-hypoxanthine incorporation; PMID 22363211)
-  (pIC50 9.2; plasmodium falciparum v1/s; [3H]-hypoxanthine incorporation; PMID 22363211)
-  (pIC50 8.2; plasmodium falciparum nf54; [3H]-hypoxanthine incorporation; PMID 22363211)
-  (pIC50 8.3; plasmodium falciparum k1; [3H]-hypoxanthine incorporation; PMID 22363211)
-  (pIC50 9.1; plasmodium falciparum d6; [3H]-hypoxanthine incorporation; PMID 22363211)
-  (pIC50 8.1; plasmodium falciparum w2; [3H]-hypoxanthine incorporation; PMID 22363211)
-  (pIC50 7.8; plasmodium falciparum tm90c2a; [3H]-hypoxanthine incorporation; PMID 22363211)